Organism: Saccharomyces cerevisiae S288C
Source: YeastPathways SGD 22.5

Reactions in order:
1. β-D-fructose 1,6-bisphosphate + H2O => β-D-fructofuranose 6-phosphate + phosphate (EC 3.1.3.11)
   enzyme: fructose-1,6-bisphosphatase, encoded by FBP1 (YLR377C)
   follows step 3
2. α-D-glucose 6-phosphate <=> β-D-fructofuranose 6-phosphate (EC 5.3.1.9)
   enzyme: glucose-6-phosphate isomerase, encoded by PGI1 (YBR196C); evidence: experimental, PMID 4602031
3. ATP + β-D-fructofuranose 6-phosphate => β-D-fructose 1,6-bisphosphate + ADP + H+ (EC 2.7.1.11)
   enzyme: phosphofructokinase, encoded by PFK1 (YGR240C) + PFK2 (YMR205C)
   follows step 1
4. β-D-fructose 1,6-bisphosphate <=> glycerone phosphate + D-glyceraldehyde 3-phosphate (EC 4.1.2.13)
   enzyme: aldolase, encoded by FBA1 (YKL060C)
5. glycerone phosphate <=> D-glyceraldehyde 3-phosphate (EC 5.3.1.1)
   enzyme: triosephosphate isomerase, encoded by TPI1 (YDR050C)
6. D-glyceraldehyde 3-phosphate + phosphate + NAD+ <=> 3-phospho-D-glyceroyl-phosphate + NADH + H+ (EC 1.2.1.12)
   enzyme: glyceraldehyde-3-phosphate dehydrogenase, encoded by TDH1 (YJL052W), TDH3 (YGR192C)
   enzyme: glyceraldehyde 3-phosphate dehydrogenase, encoded by TDH2 (YJR009C)
   follows step 4
7. 3-phospho-D-glyceroyl-phosphate + ADP <=> 3-phospho-D-glycerate + ATP (EC 2.7.2.3)
   enzyme: 3-phosphoglycerate kinase, encoded by PGK1 (YCR012W)
8. 3-phospho-D-glycerate <=> 2-phospho-D-glycerate (EC 5.4.2.11)
   enzyme: phosphoglycerate mutase (2,3-diphosphoglycerate-dependent), encoded by GPM1 (YKL152C); evidence: experimental, PMID 1386023
9. 3-phospho-D-glycerate <=> 2-phospho-D-glycerate (EC 5.4.2.12)
   no enzyme is linked to this step in the database
   follows step 7
10. 2-phospho-D-glycerate <=> phosphoenolpyruvate + H2O (EC 4.2.1.11)
   enzyme: phosphopyruvate hydratase, encoded by ENO2 (YHR174W), ENO1 (YGR254W)
   enzyme: phophopyruvate hydratase, encoded by ERR3 (YMR323W)
   enzyme: enolase, encoded by ERR2 (YPL281C), ERR1 (YOR393W)
   follows step 8
11. phosphoenolpyruvate + ADP + H+ => pyruvate + ATP (EC 2.7.1.40)
   enzyme: pyruvate kinase, encoded by CDC19 (YAL038W), PYK2 (YOR347C)

Genes (18): FBP1, PGI1, PFK1, PFK2, FBA1, TPI1, TDH1, TDH2, TDH3, PGK1, GPM1, ENO2, ENO1, ERR3, ERR2, ERR1, CDC19, PYK2

Pathway name: glycolysis I (from glucose 6-phosphate)

Identifier: GLYCOLYSIS
Synonyms: Embden-Meyerhof pathway; Embden-Meyerhof-Parnas pathway; EMP pathway; glycolysis (plastidic)
Pathway class: Glycolysis
Part of: superpathway of glucose fermentation
Linked pathways: D-glucopyranose 6-phosphate -> pentose phosphate pathway; glycerone phosphate -> superpathway of phosphatidate biosynthesis -> glycerol biosynthesis; phosphoenolpyruvate -> gluconeogenesis I -> chorismate biosynthesis; β-D-fructofuranose 6-phosphate -> fructose degradation -> mannose degradation; pyruvate -> TCA cycle, aerobic respiration -> superpathway of acetoin and butanediol biosynthesis -> Amino Acid Biosynthesis; β-D-glucose 6-phosphate -> pentose phosphate pathway
